Text mining of the figure suggests these Homo sapiens genes: MDM4, ATM, ATR, HIPK2, MDM2, CHEK2, TRIP12, BORA, AURKA, EP300, PCAP, RPRM, WEE1

Caption: DNA damage stress response in the TRIM59 network. The pathway with upregulated or downregulated components has been extracted using Ingenuity Pathway Analysis (IPA), and the activation or inhibition of mutual relationships between the components was predicted by IPA algorithms.
Paper: Hypermethylation of TRIM59 and KLF14 Influences Cell Death Signaling in Familial Alzheimer's Disease. Michalina Wezyk, et al. Oxid Med Cell Longev. 2018;2018:6918797. PMC5904768, F3
Pathway figure: DNA damage stress response in the TRIM59 network
